SEED subsystem: Alanine biosynthesis

At least three pathways (alanine biosynthesis I, alanine biosynthesis II, and alanine biosynthesis III) contribute to the synthesis of alanine.
Taxonomic distribution for the three pathways are as follows:
alanine biosynthesis I: archaea, eubacteria, and eukaryotes
alanine biosynthesis II: archaea and eukaryotes
alanine biosynthesis III: archaea, eubacteria, and eukaryotes.

=============Variant codes:==============

A - main eubacterial pathway with the key enzyme AtvA ( Valine--pyruvate aminotransferase) – “Alanine biosynthesis I pathway”;

A.120 - Alanine biosynthesis I pathway + alanine biosyntheis III pathway ( cysteine desulfurase) = IlvE + AvtA + IscS

A.123 - Alanine biosynthesis I pathway + alanine biosyntheis III pathway ( cysteine desulfurase) + alanine racemase = IlvE + AvtA + IscS + *AlaR;

A.1234 – All above + AlaB (glutamate-pyruvate aminotransferase pathway (eukaryotic);

B - Alanine biosyntheis III pathway, mediated by cysteine desulfurase (archaea, eubacteria, and eukaryotes) = IscS;

C - Alanine biosyntheis III pathway( cysteine desulfurase) and alanine racemase;
IscS + *AlaR, with IlvE or without

D - Alanine biosynthesis II - glutamate-pyruvate aminotransferase pathway (eukaryotic) = AlaB;
E – just alanine racemase present

Literature:
Cloning and characterization of the Escherichia coli K-12 alanine-valine transaminase (avtA) gene. Wang MD Journal of bacteriology 1987 Sep, PMID 3040683
Bacterial cysteine desulfurases: their function and mechanisms. Mihara H Applied microbiology and biotechnology 2002 Oct, PMID 12382038
Functional analysis of all aminotransferase proteins inferred from the genome sequence of Corynebacterium glutamicum. Marienhagen J Journal of bacteriology 2005 Nov, PMID 16267288